Possible Homo sapiens genes, matched automatically to the figure's text: ADAM17, GAS6, MERTK, TGFB1

Caption: Summary scheme of MerTK-mediated macrophage HSC crosstalk pathway in fibrotic NASH. In healthy liver, MerTK in resident macrophages is inactivated due to the absence of GAS6. In steatosis, ATRA-induced MerTK cleavage suppresses MerTK signaling. However, during progression to fibrotic NASH, MerTK signaling is restored by suppression of MerTK cleavage, leading to TGFB1 induction and HSC activation.
Paper: MerTK, a risk factor for NASH fibrosis. Xiaobo Wang, et al. Aging (Albany NY). 2020 Oct 31;12(20):19832-19833. PMC7655196, F1
Pathway figure: Summary scheme of MerTK-mediated macrophage HSC crosstalk pathway in fibrotic NASH
